Organism: Bos taurus
Type: enzyme
General function: Involved in ATP binding

Associated metabolites:
ADP; Phosphate

Protein: Tyrosine-protein kinase receptor (gene CSF1R, UniProt A7Z067, BMDBP00200)